Organism: Homo sapiens
EC: 3.1.3.48
Location: Cell membrane; Cytoplasm; Cytoplasm; Endoplasmic reticulum; cytoskeleton; spindle; Early endosome
General function: Involved in phosphatase activity
Specific function: Protein tyrosine phosphatase which stimulates progression from G1 into S phase during mitosis. May play a role in the development and maintenance of differentiating epithelial tissues. Enhances cell proliferation, cell motility and invasive activity, and promotes cancer metastasis.
Domains: Y_phosphatase (PF00102)

## Reactions
Protein tyrosine phosphate + Water = protein tyrosine + Phosphate (experimental data)

## Associated metabolites
Phosphate; Sodium; Water

## Gene Ontology
Biological process: cell cycle; multicellular organismal development; positive regulation of cell migration
Cellular component: cytoplasm; nucleus; endoplasmic reticulum; spindle; early endosome; internal side of plasma membrane
Function: catalytic activity; hydrolase activity, acting on ester bonds; phosphoprotein phosphatase activity; protein tyrosine phosphatase activity; phosphatase activity; phosphoric ester hydrolase activity; hydrolase activity
Molecular function: protein tyrosine phosphatase activity
Process: dephosphorylation; metabolic process; cellular metabolic process; phosphorus metabolic process; phosphate metabolic process; protein amino acid dephosphorylation

## References
PMID 14574404, PMID 14702039, PMID 15489334, PMID 17974005, PMID 9633825, PMID 12235145, PMID 12516958, PMID 12782572, PMID 9018080, PMID 9642300, PMID 10940933, PMID 14643450, PMID 15501285, PMID 15571731

Protein: Protein tyrosine phosphatase type IVA 1 (gene PTP4A1, UniProt Q93096, HMDBP08958, locus 6q12); also called PRL-1, PTP(CAAXI), Protein-tyrosine phosphatase 4a1, Protein-tyrosine phosphatase of regenerating liver 1